Caption: Synthetic pathway for derivatives of etherification of 2-methoxyestradiol at 3-phenolic hydroxyl.
Paper: Design, Synthesis, and Evaluation of Novel 2-Methoxyestradiol Derivatives as Apoptotic Inducers through an Intrinsic Apoptosis Pathway. Li-Xin Sheng, et al. Biomolecules. 2020 Jan;10(1):123. PMC7023064, SF2
Pathway figure: Synthetic pathway for derivatives of etherification of 2-methoxyestradiol at 3-phenolic hydroxyl
